Pathway: AMP biosynthesis via salvage pathway
Organism: Methanosarcina acetivorans (strain ATCC 35395 / DSM 2834 / JCM 12185 / C2A)

Class: Purine metabolism

Sub-pathway: AMP from ADP
Step 1 of 1: Adenylate kinase, gene adk (MA_1096), UniProt Q8TRS3, EC 2.7.4.3
  AMP + ATP = 2 ADP [RHEA:12973]
  Location: Cytoplasm
  Evidence for the pathway: by sequence model
